Text mining of the figure suggests these Homo sapiens genes: BID, BAX, PROC

Caption: The intrinsic apoptotic signaling pathway. (A) Depiction of the intrinsic apoptotic signaling pathway. In response to cell damaging insults, pro-apoptotic members of the bcl-2 family (e.g., Bax, Bim) are activated and they translocate to the mitochondria to neutralize anti-apoptotic proteins (e.g., bcl-2, Mcl-1, Bcl-xL). This results in disruption of mitochondria which triggers the release of pro-apoptotic molecules from the mitochondrial intermembrane space. Released cytochrome c clusters with APAF-1 and procaspase-9 in the presence of dATP to form the apoptosome to activate caspase-9. Activated caspase-9 cleaves and activates caspase-3, triggering a caspase cascade which ultimately results in the death of the cell. (B) GSK3 promotes the intrinsic apoptotic signaling pathway be regulating transcription factors that control the expression of pro- and anti-apoptotic proteins, by promoting microtubule disruption and cell structural changes that occur during apoptosis, and by promoting disruption of mitochondria.
Paper: The Paradoxical Pro- and Anti-apoptotic Actions of GSK3 in the Intrinsic and Extrinsic Apoptosis Signaling Pathways. Eléonore Beurel, et al. Prog Neurobiol. ;79(4):173-189. PMC1618798, Fig. 2
Pathway figure: Intrinsic apoptotic signaling pathway
